Target: KDM4B
Organism: Homo sapiens
Identifier: O94953
Protein name: Lysine-specific demethylase 4B

Regulation collected from pathway and interaction resources:
- MAPK1 (Mitogen-activated protein kinase 1) activates KDM4B [PhosphoSite, SIGNOR; PMID 28945223]
- HIF1A (Hypoxia-inducible factor 1-alpha) induces transcription of KDM4B [DoRothEA-A, HTRIdb, PAZAR, ReMap, SIGNOR, TFe, DoRothEA confidence A; PMID 19828020, 20682797, 32938217]
- AR (Androgen receptor) regulates transcription of KDM4B [HTRIdb, PAZAR, ReMap, DoRothEA confidence B; PMID 20610535]
- CEBPB (CCAAT/enhancer-binding protein beta) induces transcription of KDM4B [ExTRI, NTNU.Curated; PMID 22722334]
- EPAS1 (Endothelial PAS domain-containing protein 1) induces transcription of KDM4B [ReMap, SIGNOR, DoRothEA confidence D; PMID 32938217]
- ESR1 (Estrogen receptor) induces transcription of KDM4B [PAZAR, ReMap, SIGNOR, DoRothEA confidence B; PMID 20682797]
- TP53 (Cellular tumor antigen p53) induces transcription of KDM4B [ReMap, SIGNOR, DoRothEA confidence D; PMID 28073943]
- Phosphorylation at Thr305 by MAPK1 [PhosphoSite, SIGNOR; PMID 28945223]
- Phosphorylation at Ser352 by MAPK1 [PhosphoSite, SIGNOR; PMID 28945223]
- Phosphorylation at Ser566 by MAPK1 [PhosphoSite, SIGNOR; PMID 28945223]
- Phosphorylation at Ser622 by MAPK1 [PhosphoSite]
- Phosphorylation at Thr1065 by MAPK1 [PhosphoSite, SIGNOR; PMID 28945223]
- Binding partners, no direction known: MED10 [HPRD, SPIKE; PMID 16169070, 17145710]

Intercellular roles and location: intracellular, receptor